# demethylsterigmatocystin 6-O-methyltransferase
KEGG ortholog K17649
Symbol: OMTB, dmtA
EC: 2.1.1.109

## Reactions catalysed
- S-Adenosyl-L-methionine + 6-Demethylsterigmatocystin <=> S-Adenosyl-L-homocysteine + Sterigmatocystin (R03112)
- S-Adenosyl-L-methionine + Dihydrodemethylsterigmatocystin <=> S-Adenosyl-L-homocysteine + Dihydrosterigmatocystin (R10403)

## Pathways
- Aflatoxin biosynthesis (map00254)
- Metabolic pathways (map01100)
- Biosynthesis of secondary metabolites (map01110)

## Modules
- Aflatoxin biosynthesis, malonyl-CoA => aflatoxin B1 (M00937)

## Functional classification
- Enzymes > 2. Transferases > 2.1  Transferring one-carbon groups > 2.1.1  Methyltransferases > 2.1.1.109  demethylsterigmatocystin 6-O-methyltransferase

## Cross-references
- GO: 0047145

## References
- Motomura M et al. Cloning and characterization of the O-methyltransferase I gene (dmtA) from Aspergillus parasiticus associated with the conversions of demethylsterigmatocystin to sterigmatocystin and dihydrodemethylsterigmatocystin to dihydrosterigmatocystin in aflatoxin biosynthesis. Appl Environ Microbiol 65:4987-94 (1999) doi:10.1128/AEM.65.11.4987-4994.1999
